Relations of Homo sapiens HAS1 in HumanCyc, through Pathway Commons
The pairs below are inferred automatically from reactions and complexes. Any citations are for those, not for the pair itself.

HAS1 catalyses a step that follows the step catalysed by HAS2; HAS3; SLC35A3; SLC35B4; SLC35D1; SLC35D2; UAP1 [PMID 8025165, 9603950]; UGDH.
HAS1 catalyses a step that precedes the step catalysed by HAS2; HAS3; NME1 [PMID 9924799]; NME2 [PMID 9924799]; NME2P1; NME3; NME4 [PMID 9098850]; NME5; NME6; NME7; RRM1 [PMID 16376858]; RRM2 [PMID 16376858]; RRM2B.
HAS1 controls consumption of UDP-N-acetyl-alpha-D-glucosamine(2-); UDP-alpha-D-glucuronate(3-).
HAS1 controls production of UDP(3-).